ModelSEED biochemistry: compounds

(5-L-Glutamyl)-L-glutamate (cpd03133): formula C10H14N2O7, charge -2, mass 144.0; SMILES [NH3+][C@@H](CCC(=O)N[C@@H](CCC(=O)[O-])C(=O)[O-])C(=O)[O-]; InChIKey OWQDWQKWSLFFFR-WDSKDSINSA-L; synonyms gamma-Glu-Glu; gamma-L-glutamyl-L-glutamate; gamma-L-glutamylglutamate; gamma-glutamylglutamate; KEGG C05282; MetaCyc CPD-23012
(5-L-Glutamyl)-L-glutamine (cpd03134): formula C10H16N3O6, charge -1, mass 143.0; SMILES NC(=O)CC[C@H](NC(=O)CC[C@H]([NH3+])C(=O)[O-])C(=O)[O-]; InChIKey JBFYFLXEJFQWMU-WDSKDSINSA-M; KEGG C05283
Linaloyl diphosphate (cpd03150): formula C10H18O7P2, charge -2, mass 312.0
N-Methyl-(R,S)-tetrahydrobenzylisoquinoline (cpd03152): formula C17H20N, charge 1, mass 237.0; SMILES C[NH+]1CCc2ccccc2C1Cc1ccccc1; InChIKey VKRKVLLLTIHDEF-UHFFFAOYSA-O; synonyms 1-benzyl-2-methyl-1,2,3,4-tetrahydroisoquinoline; 1-benzyl-2-methyl-1,2,3,4-tetrahydroisoquinolinium; N-methyl-(RS)-1-benzyl-1,2,3,4-tetrahydroisoquinoline; N-Methyl-(RS)-1-benzyl-1,2,3,4-tetrahydroisoquinoline; KEGG C05314; MetaCyc N-METHYL-RS-TETRAHYDROBENZYLISOQUINOL; ChEBI 57598; reaction: S-Adenosyl-L-methionine + (R,S)-Tetrahydrobenzylisoquinoline <=> S-Adenosyl-homocysteine + H+ + N-Methyl-(R,S)-tetrahydrobenzylisoquinoline (rxn03226)
Nororientaline (cpd03155): formula C18H22NO4, charge 1, mass 315.0; SMILES COc1cc(CC2[NH2+]CCc3cc(OC)c(O)cc32)ccc1O; InChIKey WQTCGADWPORGNB-UHFFFAOYSA-O; synonyms 11-[(4-hydroxy-3-methoxy-phenyl)methyl]-6-methoxy-1,2,3,4- tetrahydroisoquinolin-7-ol; 7-hydroxy-1-(4-hydroxy-3-methoxybenzyl)-6-methoxy-1,2,3,4-tetrahydroisoquinolinium; nororientalinium; nororientalinium cation; KEGG C05317; MetaCyc NORORIENTALINE; ChEBI 57996; reaction: S-Adenosyl-L-methionine + 6-O-Methylnorlaudanosoline <=> S-Adenosyl-homocysteine + H+ + Nororientaline (rxn03227)
cis-N-Methyl-(S)-7,8,13,14-tetrahydroprotoberberine (cpd03156): formula C18H20N, charge 1, mass 250.0; SMILES C[N@@+]12CCc3ccccc3[C@@H]1Cc1ccccc1C2; InChIKey YXEKXCPIKGSIDD-OALUTQOASA-N; KEGG C05318; MetaCyc CIS-N-METHYL-S-781314-TETRAHYDROPRO; reaction: S-Adenosyl-L-methionine + (S)-Tetrahydroprotoberberine <=> S-Adenosyl-homocysteine + H+ + cis-N-Methyl-(S)-7,8,13,14-tetrahydroprotoberberine (rxn03229)
D-2-Amino-hexano-6-lactam (cpd03159): formula C6H13N2O, charge 1, mass 129.0; SMILES [NH3+][C@@H]1CCCCNC1=O; InChIKey BOWUOGIPSRVRSJ-RXMQYKEDSA-O; synonyms (3R)-2-oxoazepan-3-aminium; (R)-2-Aminohexano-6-lactam; (R)-2-aminohexano-6-lactam; D-2-Aminohexano-6-lactam; D-2-aminohexano-6-lactam; KEGG C05328; MetaCyc D-2-AMINO-HEXANO-6-LACTAM; ChEBI 58609; reaction: L-Lysine 1,6-lactam <=> D-2-Amino-hexano-6-lactam (rxn03238)
Psicofuranin (cpd03169): formula C11H15N5O5, charge 0, mass 297.0; SMILES Nc1ncnc2c1ncn2[C@]1(CO)O[C@H](CO)[C@@H](O)[C@H]1O; InChIKey BNZYRKVSCLSXSJ-IOSLPCCCSA-N; synonyms 9-D-psicofuranosyl-6-aminopurine; Angustmycin C; Psicofuranine; angustmycin C; psicofuranine; KEGG C05342; MetaCyc CPD0-1033
4-Hydroxy-enol-phenylpyruvate (cpd03174): formula C9H7O4, charge -1, mass 179.0; SMILES O=C([O-])/C(O)=C/c1ccc(O)cc1; InChIKey GQYBCIHRWMPOOF-YVMONPNESA-M; synonyms (2Z)-2-hydroxy-3-(4-hydroxyphenyl)prop-2-enoate; (4-hydroxyphenyl)-enolpyruvate; 2-Hydroxy-3-(4-hydroxyphenyl)propenoate; KEGG C05350; MetaCyc CPD-21004; reaction: p-hydroxyphenylpyruvate <=> 4-Hydroxy-enol-phenylpyruvate (rxn02397)
TES (cpd03175): formula C6H15NO6S, charge 0, mass 229.0; SMILES O=S(=O)([O-])CC[NH2+]C(CO)(CO)CO; InChIKey JOCBASBOOFNAJA-UHFFFAOYSA-N; synonyms N-tris(hydroxymethyl)methyl-2-aminoethanesulfonate; N-tris(hydroxymethyl)methyl-2-aminoethanesulfonic acid; N-Tris(hydroxymethyl)methyl-2-aminoethanesulfonic acid; N-Tris[hydroxymethyl]methyl-2-aminoethanesulfonic acid; KEGG C05353; MetaCyc CPD-22980
Calyculin A (cpd03179): formula C50H80N4O15P, charge -1, mass 1008.0; SMILES COC[C@@H]([C@H](O)[C@H](O)C(=O)NCC[C@H](C)c1nc(/C=C/C[C@@H]2O[C@]3(C[C@@H](O)[C@@H]2C)OC([C@H](C[C@H](O)[C@H](C)[C@H](O)[C@H](C)/C=C(C)/C(C)=C/C=C/C(C)=C\C#N)OC)[C@H](OP(=O)([O-])[O-])C3(C)C)co1)[NH+](C)C; InChIKey FKAWLXNLHHIHLA-LAKOURGTSA-M; KEGG C05370
Microcystin-LR (cpd03180): formula C49H73N10O12, charge -1, mass 993.0; SMILES C=C1C(=O)N[C@H](C)C(=O)N[C@@H](CC(C)C)C(=O)N[C@@H](C(=O)[O-])[C@H](C)C(=O)N[C@@H](CCCNC(N)=[NH2+])C(=O)N[C@@H](/C=C/C(C)=C/[C@H](C)[C@H](Cc2ccccc2)OC)[C@H](C)C(=O)N[C@@H](C(=O)[O-])CCC(=O)N1C; InChIKey ZYZCGGRZINLQBL-GWRQVWKTSA-M; synonyms Microcystin LR; KEGG C05371
Tautomycin (cpd03181): formula C41H66O13, charge 0, mass 766.0; SMILES CO[C@H]([C@H](O)CC(=O)[C@@H](C)[C@@H](O)CC[C@@H](C)[C@@H]1O[C@]2(CC[C@@H](C)[C@H](CC[C@H](C)C(C)=O)O2)CC[C@@H]1C)[C@H](OC(=O)C[C@@H](O)C1=C(C)C(=O)OC1=O)C(C)C; InChIKey RFCWHQNNCOJYTR-IRCAEPKSSA-N; KEGG C05372; MetaCyc CPD-25937
N-Acetyl-D-glucosamine 4-sulfate (cpd03182): formula C8H14NO9S, charge -1, mass 300.0
GDP-L-rhamnose (cpd03192): formula C16H23N5O15P2, charge -2, mass 587.0; SMILES C[C@@H]1O[C@H](OP(=O)([O-])OP(=O)([O-])OC[C@H]2O[C@@H](n3cnc4c(=O)[nH]c(N)nc43)[C@H](O)[C@@H]2O)[C@H](O)[C@H](O)[C@H]1O; InChIKey LQEBEXMHBLQMDB-CUMUYSSISA-L; synonyms GDP-6-deoxy-L-mannose; KEGG C05386; reaction: NADP + GDP-L-rhamnose <=> NADPH + H+ + GDP-4-oxo-L-rhamnose (rxn03269)
Gulono-1,4-lactone (cpd03202): formula C6H10O6, charge 0, mass 178.0; SMILES O=C1O[C@@H]([C@H](O)CO)[C@@H](O)[C@H]1O; InChIKey SXZYCXMUPBBULW-LECHCGJUSA-N; synonyms Gulonolactone; KEGG C05410
L-Xylonate (cpd03203): formula C5H9O6, charge -1, mass 165.0; SMILES O=C([O-])[C@@H](O)[C@H](O)[C@@H](O)CO; InChIKey QXKAIJAYHKCRRA-NUNKFHFFSA-M; synonyms L-Xylonic acid; xylonate; KEGG C05411; MetaCyc L-XYLONATE; BiGG xylnt; reaction: H2O + 2,3-Dioxo-L-gulonate => CO2 + L-Xylonate (rxn03111)
L-Lyxonate (cpd03204): formula C5H9O6, charge -1, mass 165.0; SMILES O=C([O-])[C@H](O)[C@H](O)[C@@H](O)CO; InChIKey QXKAIJAYHKCRRA-PZGQECOJSA-M; synonyms L-Lyxonic acid; KEGG C05412; BiGG lyxnt; reaction: H2O + 2,3-Dioxo-L-gulonate => CO2 + L-Lyxonate (rxn03274)
5beta-Cyprinolsulfate (cpd03249): formula C27H47O8S, charge -1, mass 531.0; SMILES CC(CCCC(CO)COS(=O)(=O)[O-])C1CCC2C3C(C[C@H](O)C12C)C1(C)CC[C@@H](O)CC1C[C@H]3O; InChIKey KAOLEMQCYWHOJQ-YCCSZJEMSA-M; KEGG C05468; reaction: 5beta-Cholestane-3alpha,7alpha,12alpha,26-tetrol => 5beta-Cyprinolsulfate (rxn03285)
Cortolone (cpd03262): formula C21H34O5, charge 0, mass 366.0; SMILES CC12CC[C@@H](O)CC1CCC1C2C(=O)CC2(C)C1CC[C@]2(O)C(O)CO; InChIKey JXCOSKURGJMQSG-BIGUCYEBSA-N; synonyms 3 alpha,17 alpha,20 alpha,21-tetrahydroxy-5 beta- pregnan-11-one; KEGG C05481; MetaCyc CORTOLONE; reaction: NAD + Cortolone <=> NADH + H+ + Urocortisone (rxn03301)
Cortol (cpd03263): formula C21H36O5, charge 0, mass 368.0; SMILES CC12CC[C@@H](O)CC1CCC1C2C(O)CC2(C)C1CC[C@]2(O)C(O)CO; InChIKey FFPUNPBUZDTHJI-SVKJGYKXSA-N; synonyms 5 beta-pregnane-3 alpha,11 beta,17,20,21-pentol; KEGG C05482; MetaCyc CORTOL; reaction: NAD + Cortol <=> NADH + H+ + Urocortisol (rxn03304)
3alpha,20alpha,21-Trihydroxy-5beta-pregnane-11-one (cpd03264): formula C21H34O4, charge 0, mass 350.0; SMILES CC12CC(=O)C3C(CCC4C[C@H](O)CCC43C)C1CCC2C(O)CO; InChIKey NGYONPIMXAHRCT-GSAWHMRWSA-N; KEGG C05483; reaction: NAD + 3alpha,20alpha,21-Trihydroxy-5beta-pregnane-11-one <=> NADH + H+ + 5beta-Pregnane-3alpha,21-diol-11,20-dione (rxn03313)
N-Succinyl-2-amino-6-oxopimelate (cpd03288): formula C11H12NO8, charge -3, mass 286.0; SMILES O=C([O-])CCC(=O)NC(CCCC(=O)C(=O)[O-])C(=O)[O-]; InChIKey SDVXSCSNVVZWDD-UHFFFAOYSA-K; KEGG C05537
Imidazole-4-methanol (cpd03298): formula C4H6N2O, charge 0, mass 98.0; SMILES OCc1c[nH]cn1; InChIKey QDYTUZCWBJRHKK-UHFFFAOYSA-N; synonyms 1H-Imidazole-4-methanol; KEGG C05562
Thiourocanic acid (cpd03302): formula C6H5N2O2S, charge -1, mass 169.0; SMILES O=C([O-])/C=C/c1c[nH]c(=S)[nH]1; InChIKey ZBKFFCZXHBPGFK-OWOJBTEDSA-M; KEGG C05571; reaction: (CH3)3N + Thiourocanic acid => Ergothioneine (rxn03331)
3-Carboxymethylmuconate (cpd03319): formula C8H5O6, charge -3, mass 197.0; SMILES O=C([O-])/C=C/C(=C/C(=O)[O-])CC(=O)[O-]; InChIKey YISIGATXJQLDCC-WFTYEQLWSA-K; KEGG C05592
p-Hydroxyphenylacetylglutamate (cpd03322): formula C13H13NO6, charge -2, mass 279.0; SMILES O=C([O-])CCC(NC(=O)Cc1ccc(O)cc1)C(=O)[O-]; InChIKey CYRKYXZJUIBBJX-UHFFFAOYSA-L; synonyms 4-Hydroxyphenylacetylglutamate; 4-Hydroxyphenylacetylglutamic acid; p-Hydroxyphenylacetylglutamic acid; KEGG C05595; reaction: L-Glutamate + 4-Hydroxyphenylacetyl-CoA <=> CoA + H+ + p-Hydroxyphenylacetylglutamate (rxn03267)
p-Hydroxyphenylacetylglycine (cpd03323): formula C10H10NO4, charge -1, mass 208.0; SMILES O=C([O-])CNC(=O)Cc1ccc(O)cc1; InChIKey CPPDWYIPKSSNNM-UHFFFAOYSA-M; synonyms 4-Hydroxyphenylacetylglycine; KEGG C05596; reaction: Glycine + 4-Hydroxyphenylacetyl-CoA <=> CoA + H+ + p-Hydroxyphenylacetylglycine (rxn03268)
Phenylacetylglutamine (cpd03324): formula C13H15N2O4, charge -1, mass 263.0
Phenylacetylglycine (cpd03325): formula C10H10NO3, charge -1, mass 192.0; SMILES O=C([O-])CNC(=O)Cc1ccccc1; InChIKey UTYVDVLMYQPLQB-UHFFFAOYSA-M; synonyms N-(phenylacetyl)glycine; N-phenacetylglycine; N-phenylacetylglycine; [(phenylacetyl)amino]acetate; [(phenylacetyl)amino]acetic acid anion; glycine, N-(phenylacetyl)-; phenaceturic acid; phenacetylglycine; KEGG C05598; MetaCyc CPD-11715; ChEBI 60874; reaction: Glycine + Phenylacetyl-CoA <=> CoA + H+ + Phenylacetylglycine (rxn04073)
4-Hydroxyphenylacetaldoxime (cpd03328): formula C8H9NO2, charge 0, mass 151.0; reaction: N-Hydroxy-L-tyrosine + A <=> CO2 + 4-Hydroxyphenylacetaldoxime + AH2 + H2 (rxn06593)
Malonylapiin (cpd03339): formula C29H28O17, charge -2, mass 649.0; SMILES O=C([O-])CC(=O)OC[C@H]1O[C@@H](Oc2cc([O-])c3c(=O)cc(-c4ccc(O)cc4)oc3c2)[C@H](O[C@@H]2OC[C@](O)(CO)[C@H]2O)[C@@H](O)[C@@H]1O; InChIKey JNAHTYWPEQLJRT-CQRLEKJLSA-L; synonyms 7-O-[beta-D-apiosyl-(1->2)-(6-malonyl-beta-D-glucoside)]; Apigenin 7-O-[beta-D-apiosyl-(1->2)-(6-malonyl-beta-D-glucoside)]; KEGG C05622; reaction: Malonyl-CoA + Apiin => CoA + H+ + Malonylapiin (rxn03165)
Quinoline-4,8-diol (cpd03348): formula C9H7NO2, charge 0, mass 161.0; SMILES O=c1cc[nH]c2c(O)cccc12; InChIKey PYELIMVFIITPER-UHFFFAOYSA-N; synonyms 4,8-Dihydroxyquinoline; KEGG C05637; BiGG 48dhoxquin; reaction: O2 + 3-Hydroxykynurenamine => NH3 + H2O2 + Quinoline-4,8-diol (rxn03358)
Quinoline-4,6-diol (cpd03350): formula C9H7NO2, charge 0, mass 161.0; SMILES O=c1cc[nH]c2ccc(O)cc12; InChIKey XFALURCRIGINGT-UHFFFAOYSA-N; synonyms 4,6-Dihydroxyquinoline; KEGG C05639; BiGG 46dhoxquin; reaction: O2 + 5-Hydroxykynurenamine => NH3 + H2O2 + Quinoline-4,6-diol (rxn03359)
3-Methylindolepyruvate (cpd03355): formula C12H10NO3, charge -1, mass 216.0; SMILES CC(C(=O)C(=O)[O-])c1c[nH]c2ccccc12; InChIKey VSANSNPZLCXLRK-UHFFFAOYSA-M; KEGG C05644; reaction: S-Adenosyl-L-methionine + Indolepyruvate <=> S-Adenosyl-homocysteine + H+ + 3-Methylindolepyruvate (rxn01449)
5-Hydroxyindolepyruvate (cpd03357): formula C11H8NO4, charge -1, mass 218.0; SMILES O=C([O-])C(=O)Cc1c[nH]c2ccc(O)cc12; InChIKey HKNXPMPZYQXTDD-UHFFFAOYSA-M; KEGG C05646; reaction: 2-Oxoglutarate + 5-Hydroxy-L-tryptophan <=> L-Glutamate + 5-Hydroxyindolepyruvate (rxn01947)
Formyl-5-hydroxykynurenamine (cpd03358): formula C10H13N2O3, charge 1, mass 209.0; SMILES [NH3+]CCC(=O)c1cc(O)ccc1NC=O; InChIKey CKAXPTWYSHDIBN-UHFFFAOYSA-O; KEGG C05647; BiGG f5hoxkyn; reaction: O2 + Serotonin => Formyl-5-hydroxykynurenamine (rxn02082)
6-Hydroxyindolelactate (cpd03368): formula C11H10NO4, charge -1, mass 220.0; SMILES O=C([O-])C(O)Cc1c[nH]c2cc(O)ccc12; InChIKey QVXYTCLWWRPFPW-UHFFFAOYSA-M; KEGG C05657; reaction: NADPH + O2 + H+ + Indolelactate => H2O + NADP + 6-Hydroxyindolelactate (rxn02701)
6-Hydroxykynurenate (cpd03373): formula C10H6NO4, charge -1, mass 204.0; SMILES O=C([O-])c1cc(=O)c2cc(O)ccc2[nH]1; InChIKey CQUUHDQRJWXDPY-UHFFFAOYSA-M; synonyms 4,6-Dihydroxyquinaldic acid; 6-Hydroxykynurenic acid; C08480; KEGG C05663, C08480; reaction: 4-(2-Amino-5-hydroxyphenyl)-2,4-dioxobutanoate => H2O + 6-Hydroxykynurenate (rxn03363)
beta-Nitropropanoate (cpd03376): formula C3H4NO4, charge -1, mass 118.0; reaction: beta-Alanine <=> beta-Nitropropanoate (rxn00665)